Pathway figure: Inhibitors of the IL-6/JAK/STAT3 signalling pathway
Paper: Targeting the IL-6/JAK/STAT3 signalling axis in cancer. Daniel E. Johnson, et al. Nat Rev Clin Oncol. ;15(4):234-248. PMC5858971, F3
Possible Homo sapiens genes, matched automatically to the figure's text: IL6, IL6ST, LRPPRC, IL6R, JAK1, JAK2, JAK3, TYK2, STAT3

Caption: Various targeted agents that inhibit different nodes of the IL-6 signalling pathway have been developed. Siltuximab, sirukumab, olokizumab, clazakizumab, and MEDI5117 are anti-IL-6 monoclonal antibodies. Tocilizumab and sarilumab are monoclonal antibodies that target IL-6R. These antibodies inhibit both the classic and trans-signalling pathways. By contrast, the gp130–Fc fusion protein olamkicept inhibits IL-6 trans-signalling but not the classic signalling pathway. Tofacitinib, ruxolitinib, pacritinib, and AZD1480 are small-molecule tyrosine kinase inhibitors that target JAKs, preventing phosphorylation of STAT3. C188-9, OPB-31121, OPB-51602, and other Src homology domain 2 (SH2) domain inhibitors interfere with STAT3 dimerization. The STAT3 antisense oligonucleotide AZD9150 binds to and causes the destruction of STAT3 mRNA, thus decreasing STAT3 expression. The cyclic STAT3 decoy contains a nucleotide sequence derived from the promoter of the STAT3 target gene FOS. This decoy competitively inhibits STAT3 binding to genomic response elements in the promoter regions of target genes.
